Pathway figure: Spatial segregation of neuronal calcium signals encodes different forms of LTP in rat hippocampus
Paper: Spatial segregation of neuronal calcium signals encodes different forms of LTP in rat hippocampus. Clarke R Raymond, et al. J Physiol. 2006 Jan 1;570(Pt 1):97-111. PMC1464297, Figure 8
Possible Homo sapiens genes, matched automatically to the figure's text: RYR1, GRM7, GRIN1, PSD, PRKCG, GRM8, PRKCZ, PRKCQ, GRIN2B, GRM6, GRIN3A, GRIN3B, PRKCI, PRKCE, GRIN2D, PRKD3, PRKCH, GRM1, PRKCD, GRIN2C, GRM2, PRKCB, GRM4, GRM5, GRIN2A, GRM3, PRKCA

Caption: Schematic diagram describing a proposed mechanism for the differential induction of different forms of LTP by Ca2+. Weak conditioning stimulation (e.g. 1 TBS) activates NMDARs resulting in a modest influx of Ca2+ into the spine, which in turn activates Ca2+-induced Ca2+ release (CICR) via ryanodine receptors (RyR). CICR is proposed to activate kinases in the PSD that underlie the expression of LTP 1. Stronger stimulation (e.g. 2–4 TBS) can additionally recruit an IP3-dependent signalling pathway by activation of mGluRs. Ca2+ release from IP3Rs in the dendrites, possibly combined with other G-protein-coupled mechanisms (e.g. protein kinase C (PKC)), is proposed to activate local dendritic protein synthesis that supports the expression of LTP 2. The NMDAR gates IP3R activation, possibly via extrasynaptic NMDARs. Repetitive activation of L-VDCCs (e.g. by 5–8 TBS) causes significant Ca2+ peaks in the nucleus, which are proposed to trigger the gene transcription necessary for the expression of LTP 3.
